Glycolysis/Gluconeogenesis in Escherichia coli CFT073
Subsystem of ic_1306, a genome-scale metabolic model of Escherichia coli CFT073. It holds 22 reactions and 32 genes.

1. Enolase (ENO), EC 4.2.1.11
   D-Glycerate 2-phosphate <=> H2O + Phosphoenolpyruvate  (cytosol)
   Genes: C_RS15880

2. Pyruvate kinase (PYK), EC 2.7.1.40
   ADP + H+ + Phosphoenolpyruvate => ATP + Pyruvate  (cytosol)
   Genes: C_RS10740 or C_RS09785

3. Pyruvate dehydrogenase (PDH), EC 1.8.1.4, 1.2.1.51, 1.2.4.1, 2.3.1.12
   CoA + NAD+ + Pyruvate => Acetyl-CoA + CO2 + NADH  (cytosol)
   Genes: C_RS00670 and aceF and C_RS00680

4. Phosphoenolpyruvate synthase (PPS), EC 2.7.9.2
   ATP + H2O + Pyruvate => AMP + 2 H+ + Phosphoenolpyruvate + Phosphate  (cytosol)
   Genes: C_RS09920

5. Glucose-1-phosphatase (G1PPpp), EC 3.1.3.10
   D-Glucose 1-phosphate + H2O => D-Glucose + Phosphate  (periplasm)
   Genes: C_RS05350

6. Phosphoglycerate mutase (PGM), EC 5.4.2.1, 5.4.2.11, 5.4.2.12
   D-Glycerate 2-phosphate <=> 3-Phospho-D-glycerate  (cytosol)
   Genes: C_RS20945 or C_RS25905 or gpmA

7. Phosphoglycerate kinase (PGK), EC 2.7.2.3
   3-Phospho-D-glycerate + ATP <=> 3-Phospho-D-glyceroyl phosphate + ADP  (cytosol)
   Genes: C_RS16640

8. Glyceraldehyde-3-phosphate dehydrogenase (GAPD), EC 1.2.1.12, 1.2.1.59
   Glyceraldehyde 3-phosphate + NAD+ + Phosphate <=> 3-Phospho-D-glyceroyl phosphate + H+ + NADH  (cytosol)
   Genes: C_RS10330

9. Fructose 6-phosphate aldolase (F6PA), EC 4.1.2
   D-Fructose 6-phosphate <=> Dihydroxyacetone + Glyceraldehyde 3-phosphate  (cytosol)
   Genes: C_RS04300 or C_RS23185

10. Fructose-bisphosphate aldolase (FBA), EC 4.1.2.13
   D-Fructose 1,6-bisphosphate <=> Dihydroxyacetone phosphate + Glyceraldehyde 3-phosphate  (cytosol)
   Genes: C_RS12445 or C_RS10300 or C_RS16635

11. Triose-phosphate isomerase (TPI), EC 5.3.1.1
   Dihydroxyacetone phosphate <=> Glyceraldehyde 3-phosphate  (cytosol)
   Genes: C_RS23020

12. Fructose-bisphosphatase (FBP), EC 3.1.3.11
   D-Fructose 1,6-bisphosphate + H2O => D-Fructose 6-phosphate + Phosphate  (cytosol)
   Genes: C_RS23050 or C_RS25165 or yggF

13. Phosphofructokinase (PFK), EC 2.7.1.11
   ATP + D-Fructose 6-phosphate => ADP + D-Fructose 1,6-bisphosphate + H+  (cytosol)
   Genes: C_RS23005 or C_RS10030

14. Glucose-6-phosphate isomerase (PGI), EC 5.3.1.9
   D-Glucose 6-phosphate <=> D-Fructose 6-phosphate  (cytosol)
   Genes: C_RS23650

15. Glucose-6-phosphate phosphatase (G6PP), EC 3.1.3.9, 3.1.3.58
   D-Glucose 6-phosphate + H2O => D-Glucose + Phosphate  (cytosol)
   Genes: C_RS04285

16. Hexokinase (D-glucose:ATP) (HEX1), EC 2.7.1.1, 2.7.1.2
   ATP + D-Glucose => ADP + D-Glucose 6-phosphate + H+  (cytosol)
   Genes: C_RS13875

17. Glycogen phosphorylase (GLCP2), EC 2.4.1.1
   Branching glycogen + Phosphate => D-Glucose 1-phosphate  (cytosol)
   Genes: C_RS19855

18. Glucose-1-phosphate adenylyltransferase (GLGC), EC 2.7.7.27
   ATP + D-Glucose 1-phosphate + H+ => ADPglucose + Diphosphate  (cytosol)
   Genes: C_RS19960

19. Glycogen synthase (ADPGlc) (GLCS1), EC 2.4.1.21
   ADPglucose => ADP + Glycogen + H+  (cytosol)
   Genes: C_RS19955

20. 1,4-alpha-glucan branching enzyme (glycogen -> bglycogen) (GLBRAN2), EC 2.4.1.18
   Glycogen => Branching glycogen  (cytosol)
   Genes: C_RS19970

21. Glycogen debranching enzyme (bglycogen -> glycogen) (GLDBRAN2), EC 2.4.1.18
   Branching glycogen => Glycogen  (cytosol)
   Genes: C_RS19965

22. Glycogen phosphorylase (GLCP)
   Glycogen + Phosphate => D-Glucose 1-phosphate  (cytosol)
   Genes: C_RS19855

Genes: C_RS15880, C_RS04300, C_RS23185, C_RS12445, C_RS10300, C_RS16635, C_RS23050, C_RS25165, yggF, C_RS10330, C_RS04285, C_RS05350, C_RS19855, C_RS19970, C_RS19955, C_RS19965, C_RS19960, C_RS13875, C_RS00670, aceF, C_RS00680, C_RS23005, C_RS10030, C_RS23650, C_RS16640, C_RS20945, C_RS25905, gpmA, C_RS09920, C_RS10740, C_RS09785, C_RS23020